Pathway figure: Mammalian autophagy: core molecular machinery and signaling regulation
Paper: Mammalian autophagy: core molecular machinery and signaling regulation. Zhifen Yang, et al. Curr Opin Cell Biol. ;22(2):124-131. PMC2854249, F2
Text mining of the figure suggests these Homo sapiens genes: IRS2, IRS1, PDK1, GRB2, PTEN, TSC1, TSC2, RHEB, BAD
Text mining of the figure suggests these Mus musculus genes: Irs2, Irs1, Pdk1, ras, Grb2, Pten, Tsc1, Tsc2, Rheb, Bc1, Bad

Caption: Autophagy is regulated by a complex signaling network of various stimulatory (arrowheads) and inhibitory (bars) inputs. Activation of growth factor receptors stimulates the class I PtdIns3K complex and small GTPase Ras, which leads to activation of the PtdIns3K-PKB-mTORC1 pathway and the Raf-1-MEK1/2-ERK1/2 pathway, respectively. PKB and ERK1/2 phosphorylate and inhibit the GTPase-activating protein complex TSC1/TSC2, leading to the stabilization of Rheb-GTPase, which, in turn, activates mTORC1, causing inhibition of autophagy. Activated ERK1/2 also stimulates autophagy. mTORC2 inhibits autophagy through the phosphorylation and activation of PKB. Metabolic stress, such as high AMP/ATP ratios resulting from energy depletion, or an increase in the cytosolic free Ca2+ concentration or cytokines, cause the AMP-activated protein kinase (AMPK) to be phosphorylated and activated by LKB1, CaMKKβ and TAK1, respectively. AMPK phosphorylates and activates TSC1/TSC2, leading to inactivation of mTORC1 and autophagy induction. Genotoxic and oncogenic stresses result in nuclear p53 stabilization and activation, which stimulates autophagy through activation of AMPK or upregulation of DRAM. In contrast, cytosolic p53 has an inhibitory effect on autophagy. Anti-apoptotic proteins, Bcl-2 or Bcl-XL, associate with Beclin 1 and inhibit the Beclin 1-associated class III PtdIns3K complex, causing inhibition of autophagy. For additional details, see the main text.
